Reaction class: O1a-O2b:*-P1b:C1b-C1b (part 1 of 2)
KEGG reaction class RC00017 (atom-type changes at the reaction centre, the different atoms and the matched atoms)

[Substrate-product pairs]
  Pyridoxal phosphate / Pyridoxal
  AMP / Adenosine
  D-Glucose / D-Glucose 6-phosphate
  D-Glucose / alpha-D-Glucose 6-phosphate
  UDP-N-acetyl-alpha-D-glucosamine / UDP-N-acetyl-6-(alpha-D-galactose-1-phospho)-alpha-D-glucosamine
  CMP / Cytidine
  FMN / Riboflavin
  L-Serine / O-Phospho-L-serine
  L-Serine / Phosphatidylserine
  L-Serine / L-Serine-phosphoethanolamine
  L-Serine / 2,3-Bis-(O-geranylgeranyl)-sn-glycero-1-phospho-L-serine
  L-Serine / 2,3-Bis-(O-phytanyl)-sn-glycero-1-phospho-L-serine
  Thiamin diphosphate / Thiamine
  Ascorbate / L-Ascorbate 6-phosphate
  D-Fructose 6-phosphate / D-Fructose
  D-Fructose 6-phosphate / D-Fructose 1,6-bisphosphate
  Sucrose / Sucrose 6'-phosphate
  Sucrose / Sucrose 6-phosphate
  sn-Glycerol 3-phosphate / Glycerol
  sn-Glycerol 3-phosphate / Phosphatidylglycerophosphate
  D-Fructose / D-Fructose 1-phosphate
  D-Fructose / beta-D-Fructose 6-phosphate
  D-Glucose 1-phosphate / alpha-D-Glucose 1,6-bisphosphate
  UMP / Uridine
  Dolichyl phosphate / Dolichol
  Glycerone phosphate / Glycerone
  Choline / Phosphatidylcholine
  Choline / Sphingomyelin
  Choline / Choline phosphate
  Choline / sn-Glycero-3-phosphocholine
  Choline / Plasmenylcholine
  Glycerol / Phosphatidylglycerol
  Glycerol / sn-Glycerol 1-phosphate
  Glycerol / sn-Glycero-3-phosphocholine
  Glycerol / sn-Glycero-3-phospho-1-inositol
  Glycerol / DL-Glycerol 1-phosphate
  D-Ribose 5-phosphate / D-Ribose
  D-Glyceraldehyde 3-phosphate / D-Glyceraldehyde
  D-Galactose / D-Galactose 6-phosphate
  IMP / Inosine
  N-Acetyl-D-glucosamine / N-Acetyl-D-glucosamine 6-phosphate
  GMP / Guanosine
  Phosphatidylcholine / 1,2-Diacyl-sn-glycerol
  D-Mannose / D-Mannose 6-phosphate
  Glycolate / 2-Phosphoglycolate
  Cellobiose / 6-Phospho-beta-D-glucosyl-(1,4)-D-glucose
  Ethanolamine / Ethanolamine phosphate
  Ethanolamine / Phosphatidylethanolamine
  Ethanolamine / sn-Glycero-3-phosphoethanolamine
  Ethanolamine / 1-Alkyl-sn-glycero-3-phosphoethanolamine
  Ethanolamine / 1-(1-Alkenyl)-sn-glycero-3-phosphoethanolamine
  Ethanolamine / O-1-Alk-1-enyl-2-acyl-sn-glycero-3-phosphoethanolamine
  Cobamide coenzyme / Adenosylcobalamin 5'-phosphate
  N-Acylsphingosine / Sphingomyelin
  N-Acylsphingosine / Ceramide 1-phosphate
  N-Acylsphingosine / Ceramide 2-aminoethylphosphonate
  N-Acylsphingosine / Ceramide phosphoethanolamine
  3-Phospho-D-glycerate / D-Glycerate
  D-Ribulose 5-phosphate / D-Ribulose 1,5-bisphosphate
  2-Dehydro-3-deoxy-D-gluconate / 2-Dehydro-3-deoxy-6-phospho-D-gluconate
  Maltose / Maltose 6'-phosphate
  Thymidine / dTMP
  beta-D-Glucose / beta-D-Glucose 6-phosphate
  dCMP / Deoxycytidine
  Lactose / Lactose 6'-phosphate
  D-Gluconic acid / 6-Phospho-D-gluconate
  L-Homoserine / O-Phospho-L-homoserine
  alpha-D-Glucose / alpha-D-Glucose 6-phosphate
  N-Acetylneuraminate / N-Acetylneuraminate 9-phosphate
  dGTP / Deoxyguanosine
  L-Xylulose / L-Xylulose 1-phosphate
  Pyridoxine / Pyridoxine phosphate
  Sphingosine / Sphingosyl-phosphocholine
  Sphingosine / Sphingosine 1-phosphate
  D-Glucosamine / D-Glucosamine 6-phosphate
  Deoxyguanosine / dGMP
  Geranyl diphosphate / Geraniol
  Phosphatidylglycerol / 1,2-Diacyl-sn-glycerol
  Phosphatidylglycerol / Phosphatidylglycerophosphate
  Phosphatidylglycerol / Cardiolipin
  Phosphatidylethanolamine / 1,2-Diacyl-sn-glycerol
  Geranylgeranyl diphosphate / Geranylgeraniol
  dAMP / Deoxyadenosine
  dUMP / Deoxyuridine
  Thiamine / Thiamin monophosphate
  Xylitol / Xylitol 5-phosphate
  Mannitol / D-Mannitol 1-phosphate
  Phosphatidate / 1,2-Diacyl-sn-glycerol
  (R)-Mevalonate / (R)-5-Phosphomevalonate
  Polynucleotide / 5'-Phosphopolynucleotide
  Sedoheptulose 1,7-bisphosphate / Sedoheptulose 7-phosphate
  trans,trans-Farnesyl diphosphate / (2E,6E)-Farnesol
  Nicotinamide D-ribonucleotide / Nicotinamide-beta-riboside
  Erythritol / D-Erythritol 4-phosphate
  Erythritol / D-Erythritol 1-phosphate
  (R)-Pantoate / (R)-4-Phosphopantoate
  Pyridoxamine / Pyridoxamine phosphate
  2-Deoxy-D-glucose / 2-Deoxy-D-glucose 6-phosphate
  N-Acylneuraminate / N-Acylneuraminate 9-phosphate
  3-Dehydro-L-gulonate / 3-Dehydro-L-gulonate 6-phosphate
  alpha-D-Ribose 1-phosphate / D-Ribose 1,5-bisphosphate
  N-Acyl-D-mannosamine / N-Acyl-D-mannosamine 6-phosphate
  2-Phospho-D-glycerate / 2,3-Bisphospho-D-glycerate
  1,2-Diacyl-sn-glycerol / 1-Phosphatidyl-D-myo-inositol
  1,2-Diacyl-sn-glycerol / 1-Phosphatidyl-1D-myo-inositol 4-phosphate
  1,2-Diacyl-sn-glycerol / 6-(alpha-D-Glucosaminyl)-1-phosphatidyl-1D-myo-inositol
  1,2-Diacyl-sn-glycerol / 1-Phosphatidyl-D-myo-inositol 4,5-bisphosphate
  1,2-Diacyl-sn-glycerol / Diacylglyceryl-2-aminoethylphosphonate
  1,2-Diacyl-sn-glycerol / Diacylglyceryl-N-trimethyl-2-aminoethylphosphonate
  N-Acetyl-D-mannosamine / N-Acetyl-D-mannosamine 6-phosphate
  Xanthosine 5'-phosphate / Xanthosine
  beta-D-Fructose 2,6-bisphosphate / beta-D-Fructose 2-phosphate
  2-Deoxy-D-ribose 5-phosphate / Deoxyribose
  Deoxynucleoside 5'-phosphate / Deoxynucleoside
  1-Acyl-sn-glycerol 3-phosphate / 1-Acylglycerol
  alpha,alpha'-Trehalose 6-phosphate / alpha,alpha-Trehalose
  D-Hexose / D-Hexose 6-phosphate
  D-Serine / D-Lombricine
  D-Serine / O-Phospho-D-serine
  D-Sorbitol / Sorbitol 6-phosphate
  Nucleoside / Nucleoside 5'-phosphate
  Pantetheine / Pantetheine 4'-phosphate
  Sphinganine / Sphinganine 1-phosphate
  Tropomyosin / O-Phosphotropomyosin
  L-Histidinol / L-Histidinol phosphate
  L-Rhamnulose / L-Rhamnulose 1-phosphate
  Pantothenate / D-4'-Phosphopantothenate
  Ribonucleoside / 5'-Ribonucleotide
  Plasmenylcholine / 1-Alkenyl-2-acylglycerol
  Myosin light chain / Myosin light chain phosphate
  D-Fructose 1-phosphate / beta-D-Fructose 1,6-bisphosphate
  D-Tagatose 6-phosphate / D-Tagatose 1,6-bisphosphate
  L-Fuculose 1-phosphate / L-Fuculose
  (2E,6E)-Farnesol / trans,trans-Farnesyl phosphate
  N-Acetyl-D-galactosamine / N-Acetyl-D-galactosamine 6-phosphate
  [Acetyl-CoA carboxylase] / [Acetyl-CoA carboxylase] phosphate
  beta-Adrenergic receptor / Phospho-beta-adrenergic receptor
  Pseudouridine 5'-phosphate / Pseudouridine
  D-Ribulose 1,5-bisphosphate / D-Ribulose 1-phosphate
  Nicotinate D-ribonucleotide / Nicotinate D-ribonucleoside
  3-Deoxy-D-manno-octulosonate / 3-Deoxy-D-manno-octulosonate 8-phosphate
  2-Dehydro-3-deoxy-D-galactonate / 2-Dehydro-3-deoxy-6-phospho-D-galactonate
  6-Phospho-2-dehydro-D-gluconate / 2-Keto-D-gluconic acid
  Dihydrostreptomycin 6-phosphate / Dihydrostreptomycin 3'alpha,6-bisphosphate
  [Pyruvate dehydrogenase (acetyl-transferring)] / [Pyruvate dehydrogenase (acetyl-transferring)] phosphate
  2-Acetyl-1-alkyl-sn-glycero-3-phosphate / 1-Alkyl-2-acetyl-sn-glycerol
  4-Amino-5-hydroxymethyl-2-methylpyrimidine / 4-Amino-2-methyl-5-(phosphooxymethyl)pyrimidine
  6-(Hydroxymethyl)-7,8-dihydropterin / 6-Hydroxymethyl-7,8-dihydropterin diphosphate
  [3-Methyl-2-oxobutanoate dehydrogenase (2-methylpropanoyl-transferring)] phosphate / [3-Methyl-2-oxobutanoate dehydrogenase (2-methylpropanoyl-transferring)]
  Phytol / Phytyl phosphate
  Prenol / Dimethylallyl phosphate
  Salicin / Salicin 6-phosphate
  D-Allose / D-Allose 6-phosphate
  Geraniol / Geranyl phosphate
  Viomycin / O-Phosphoviomycin
  Chitobiose / N,N'-Diacetylchitobiose 6'-phosphate
  Galactitol / Galactitol 1-phosphate
  Ribostamycin / 5''-Phosphoribostamycin
  D-Hamamelose / D-Hamamelose 2(1)-phosphate
  Hygromycin B / 7''-O-Phosphohygromycin
  D-Erythrulose / D-Erythrulose 4-phosphate
  2-Acylglycerol / 2-Acyl-sn-glycerol 3-phosphate
  5'-Phospho-DNA / 5'-Dephospho-DNA
  D-Galactosamine / D-Galactosamine 6-phosphate
  beta-D-Fructose / beta-D-Fructose 6-phosphate
  Phosphomannan / Phosphomannan mannosephosphate
  O-Alkylglycerone / O-Alkylglycerone phosphate
  [Pyruvate kinase] / [Pyruvate kinase] phosphate
  N-Acetylmuramate / N-Acetylmuramic acid 6-phosphate
  1-Alkyl-sn-glycerol / 1-Alkyl-sn-glycero-3-phosphate
  3-Dehydro-L-threonate / 3-Dehydro-4-phospho-D-erythronate
  1-Alkyl-2-acylglycerol / 1-Alkyl-2-acylglycerophosphoethanolamine
  1-Alkyl-2-acylglycerol / 1-Radyl-2-acyl-sn-glycero-3-phosphocholine
  1-Alkyl-2-acylglycerol / 2-Acyl-1-alkyl-sn-glycero-3-phosphate
  2-Carboxy-D-arabinitol / 2-Carboxy-D-arabinitol 1-phosphate
  D-Mannosylglycoprotein / 6-(D-Glucose-1-phospho)-D-mannosylglycoprotein
  Aminoimidazole ribotide / 5-Amino-1-(beta-D-ribosyl)imidazole
  4-Phospho-D-erythronate / D-Erythronate
  1-Alkenyl-2-acylglycerol / O-1-Alk-1-enyl-2-acyl-sn-glycero-3-phosphoethanolamine
  1-Alkenyl-2-acylglycerol / 2-Acyl-1-(1-alkenyl)-sn-glycero-3-phosphate
  Lysosomal-enzyme D-mannose / Lysosomal-enzyme N-acetyl-D-glucosaminyl-phospho-D-mannose
  2-Amino-2-deoxy-D-gluconate / D-Glucosaminate-6-phosphate
  Microsomal-membrane protein / O-Phospho-microsomal-membrane protein
  S-Methyl-1-thio-D-glycerate / S-Methyl-3-phospho-1-thio-D-glycerate
  1-Alkyl-2-acetyl-sn-glycerol / 2-Acetyl-1-alkyl-sn-glycero-3-phosphocholine
  7-Methylguanosine 5'-phosphate / N7-Methylguanosine
  N-((R)-Pantothenoyl)-L-cysteine / (R)-4'-Phosphopantothenoyl-L-cysteine
  [Isocitrate dehydrogenase (NADP+)] / [Isocitrate dehydrogenase (NADP+)] phosphate
  Low-density lipoprotein L-serine / Low-density lipoprotein O-phospho-L-serine
  5-Fluorodeoxyuridine monophosphate / 5-Fluorodeoxyuridine
  5-(2-Hydroxyethyl)-4-methylthiazole / 4-Methyl-5-(2-phosphooxyethyl)thiazole
  1-(5-Phosphoribosyl)imidazole-4-acetate / (1-Ribosylimidazole)-4-acetate
  5-Amino-6-(5'-phospho-D-ribitylamino)uracil / 5-Amino-6-(1-D-ribitylamino)uracil
  [Hydroxymethylglutaryl-CoA reductase (NADPH)] / [Hydroxymethylglutaryl-CoA reductase (NADPH)] phosphate
  1-(1-Alkenyl)-sn-glycero-3-phosphoethanolamine / 1-(1-Alkenyl)-sn-glycerol
  N6-(delta2-Isopentenyl)-adenosine 5'-monophosphate / Isopentenyl adenosine
  N1-(5-Phospho-alpha-D-ribosyl)-5,6-dimethylbenzimidazole / alpha-Ribazole
  Variant-surface-glycoprotein 1,2-dimyristyl-sn-phosphatidylinositol / 1,2-Dimyristyl-sn-glycerol
  7,8-Dihydroneopterin / 7,8-Dihydroneopterin 3'-triphosphate
  7,8-Dihydroneopterin / Dihydroneopterin phosphate
  Purine mononucleotide / N-D-Ribosylpurine
  beta-D-Fructose 6-phosphate / beta-D-Fructose 1,6-bisphosphate
  Deoxyinosine / 2'-Deoxyinosine 5'-phosphate
  Diglucosyldiacylglycerol / Glycerophosphoglycoglycerolipid
  O-Phospho-4-hydroxy-L-threonine / 4-Hydroxy-L-threonine
  Arbutin / Arbutin 6-phosphate
  alpha-Kojibiosyldiacylglycerol / Glycerophosphoglycoglycerolipid
  L-Seryl-tRNA(Sec) / O-Phosphoseryl-tRNA(Sec)
  Acarbose / Acarbose 7IV-phosphate
  2-Deoxy-5-keto-D-gluconic acid / 2-Deoxy-5-keto-D-gluconic acid 6-phosphate
  N-Acetyl-O-demethylpuromycin-5'-phosphate / N-Acetyl-O-demethylpuromycin
  D-glycero-beta-D-manno-Heptose 1-phosphate / D-glycero-beta-D-manno-Heptose 1,7-bisphosphate
  2-(alpha-D-Glucosyl)-sn-glycerol 3-phosphate / 2-O-(alpha-D-Glucopyranosyl)glycerol
  2-(alpha-D-Mannosyl)-3-phosphoglycerate / 2-O-(alpha-D-Mannosyl)-D-glycerate
  2-O-(alpha-D-Mannosyl)-D-glycerate / 2-O-(6-Phospho-alpha-mannosyl)-D-glycerate
  (S)-4,5-Dihydroxypentane-2,3-dione / (4S)-4-Hydroxy-5-phosphooxypentane-2,3-dione
  Kanosamine / Kanosamine 6-phosphate
  trans-Zeatin riboside monophosphate / trans-Zeatin riboside
  cis-Zeatin riboside monophosphate / cis-Zeatin riboside
  Dihydrozeatin riboside monophosphate / Dihydrozeatin riboside
  Fructoselysine / Fructoselysine 6-phosphate
  5-Fluorouridine / 5-Fluorouridine monophosphate
  di-trans,poly-cis-Undecaprenyl phosphate / di-trans,poly-cis-Undecaprenol
  Chrysanthemol / Chrysanthemyl diphosphate
  2-epi-5-epi-Valiolone / 2-epi-5-epi-Valiolone 7-phosphate
  Valienone / Valienone 7-phosphate
  Salbostatin / Salbostatin 6'-phosphate
  Validoxylamine A / Validoxylamine A 7'-phosphate
  5-Ribosylparomamine / 5''-Phosphoribosylparomamine
  beta-D-Fructofuranosyl-alpha-D-mannopyranoside 6F-phosphate / beta-D-Fructofuranosyl-alpha-D-mannopyranoside
  Coenzyme F420-0 / 7,8-Didemethyl-8-hydroxy-5-deazariboflavin
  7,8-Didemethyl-8-hydroxy-5-deazariboflavin / Dehydro coenzyme F420-0
  7,8-Didemethyl-8-hydroxy-5-deazariboflavin / 3PG-factor 420-0
  3-O-alpha-D-Mannopyranosyl-alpha-D-mannopyranose / 3-O-(6-O-alpha-D-Xylosylphospho-alpha-D-mannopyranosyl)-alpha-D-mannopyranose
  2-O-(alpha-D-Glucopyranosyl)-3-phospho-D-glycerate / 2-O-(alpha-D-Glucopyranosyl)-D-glycerate
  Tuberculosinyl diphosphate / Tuberculosinol
  D-glycero-alpha-D-manno-Heptose 1,7-bisphosphate / D-glycero-alpha-D-manno-Heptose 1-phosphate
  (13E)-Labda-7,13-dien-15-ol / (13E)-Labda-7,13-dien-15-yl diphosphate
  3-O-[N-Acetyl-beta-D-galactosaminyl-(1->3)-N-acetyl-beta-D-glucosaminyl-(1->4)-alpha-D-mannosyl]-L-threonyl-[protein] / 3-O-[N-Acetyl-beta-D-galactosaminyl-(1->3)-N-acetyl-beta-D-glucosaminyl-(1->4)-alpha-D-(6-phospho)mannosyl]-L-threonyl-[protein]
  6-Deoxy-6-sulfo-D-fructose / 6-Deoxy-6-sulfo-D-fructose 1-phosphate
  (R)-Mevalonate 3-phosphate / (R)-Mevalonate 3,5-bisphosphate
  3-Deoxy-D-glycero-D-galacto-non-2-ulopyranosonate / 3-Deoxy-D-glycero-D-galacto-non-2-ulopyranosonate 9-phosphate
  Validone 7-phosphate / Validone
  4-Phospho-D-threonate / D-Threonate
  3-Dehydro-4-phospho-L-erythronate / 3-Dehydro-L-erythronate
  8-Amino-8-demethylriboflavin / 8-Amino-8-demethylriboflavin 5'-phosphate
  Heptaprenylglyceryl phosphate / Heptaprenylglycerol

[Reactions]
  Pyridoxal phosphate + H2O <=> Pyridoxal + Orthophosphate (R00173)
  ATP + Pyridoxal <=> ADP + Pyridoxal phosphate (R00174)
  AMP + H2O <=> Adenosine + Orthophosphate (R00183)
  ATP + Adenosine <=> ADP + AMP (R00185)
  ATP + D-Glucose <=> ADP + D-Glucose 6-phosphate (R00299)
  D-Glucose 6-phosphate + H2O <=> D-Glucose + Orthophosphate (R00303)
  UDP-alpha-D-galactose + UDP-N-acetyl-alpha-D-glucosamine <=> UMP + UDP-N-acetyl-6-(alpha-D-galactose-1-phospho)-alpha-D-glucosamine (R00504)
  CMP + H2O <=> Cytidine + Orthophosphate (R00511)
  ATP + Cytidine <=> ADP + CMP (R00513)
  GTP + Cytidine <=> GDP + CMP (R00517)
  FMN + H2O <=> Riboflavin + Orthophosphate (R00548)
  ATP + Riboflavin <=> ADP + FMN (R00549)
  D-Glucose 1-phosphate + Riboflavin <=> D-Glucose + FMN (R00550)
  O-Phospho-L-serine + H2O <=> L-Serine + Orthophosphate (R00582)
  Diphosphate + L-Serine <=> Orthophosphate + O-Phospho-L-serine (R00584)
  ATP + Thiamine <=> AMP + Thiamin diphosphate (R00619)
  ITP + D-Glucose <=> IDP + D-Glucose 6-phosphate (R00725)
  ATP + D-Fructose 6-phosphate <=> ADP + D-Fructose 1,6-bisphosphate (R00756)
  ATP + D-Fructose <=> ADP + D-Fructose 6-phosphate (R00760)
  D-Fructose 1,6-bisphosphate + H2O <=> D-Fructose 6-phosphate + Orthophosphate (R00762)
  Diphosphate + D-Fructose 6-phosphate <=> Orthophosphate + D-Fructose 1,6-bisphosphate (R00764)
  CTP + D-Fructose 6-phosphate <=> CDP + D-Fructose 1,6-bisphosphate (R00767)
  UTP + D-Fructose 6-phosphate <=> UDP + D-Fructose 1,6-bisphosphate (R00769)
  ITP + D-Fructose 6-phosphate <=> IDP + D-Fructose 1,6-bisphosphate (R00770)
  Sucrose 6'-phosphate + H2O <=> Sucrose + Orthophosphate (R00805)
  Sucrose + Protein N(pi)-phospho-L-histidine <=> Sucrose 6-phosphate + Protein histidine (R00811)
  sn-Glycerol 3-phosphate + H2O <=> Glycerol + Orthophosphate (R00841)
  ATP + Glycerol <=> ADP + sn-Glycerol 3-phosphate (R00847)
  sn-Glycerol 3-phosphate + D-Glucose <=> Glycerol + D-Glucose 6-phosphate (R00850)
  ATP + D-Fructose <=> ADP + D-Fructose 1-phosphate (R00866)
  ATP + D-Fructose <=> ADP + beta-D-Fructose 6-phosphate (R00867)
  ITP + D-Fructose <=> IDP + D-Fructose 6-phosphate (R00876)
  ATP + D-Glucose 1-phosphate <=> ADP + alpha-D-Glucose 1,6-bisphosphate (R00949)
  2 D-Glucose 1-phosphate <=> alpha-D-Glucose 1,6-bisphosphate + D-Glucose (R00960)
  UMP + H2O <=> Uridine + Orthophosphate (R00963)
  ATP + Uridine <=> ADP + UMP (R00964)
  GTP + Uridine <=> GDP + UMP (R00968)
  Dolichyl phosphate + H2O <=> Dolichol + Orthophosphate (R01003)
  Glycerone phosphate + H2O <=> Glycerone + Orthophosphate (R01010)
  ATP + Glycerone <=> ADP + Glycerone phosphate (R01011)
  Phosphoenolpyruvate + Glycerone <=> Pyruvate + Glycerone phosphate (R01012)
  CTP + Dolichol <=> CDP + Dolichyl phosphate (R01018)
  ATP + Choline <=> ADP + Choline phosphate (R01021)
  sn-Glycero-3-phosphocholine + H2O <=> Choline + sn-Glycerol 3-phosphate (R01030)
  Diphosphate + Glycerol <=> Orthophosphate + sn-Glycerol 1-phosphate (R01044)
  ATP + D-Ribose <=> ADP + D-Ribose 5-phosphate (R01051)
  ATP + D-Glyceraldehyde <=> ADP + D-Glyceraldehyde 3-phosphate (R01059)
  IMP + H2O <=> Inosine + Orthophosphate (R01126)
  ATP + Inosine <=> ADP + IMP (R01131)
  dATP + D-Glucose <=> dADP + D-Glucose 6-phosphate (R01139)
  dATP + D-Fructose <=> dADP + D-Fructose 6-phosphate (R01140)
  ATP + N-Acetyl-D-glucosamine <=> ADP + N-Acetyl-D-glucosamine 6-phosphate (R01201)
  GMP + H2O <=> Guanosine + Orthophosphate (R01227)
  ATP + Guanosine <=> ADP + GMP (R01228)
  Phosphatidylcholine + H2O <=> Phosphatidate + Choline (R01310)
  Phosphatidylcholine + H2O <=> 1,2-Diacyl-sn-glycerol + Choline phosphate (R01312)
  CDP-choline + 1,2-Diacyl-sn-glycerol <=> CMP + Phosphatidylcholine (R01321)
  ATP + D-Mannose <=> ADP + D-Mannose 6-phosphate (R01326)
  ITP + D-Mannose <=> IDP + D-Mannose 6-phosphate (R01327)
  dATP + D-Mannose <=> dADP + D-Mannose 6-phosphate (R01330)
  2-Phosphoglycolate + H2O <=> Glycolate + Orthophosphate (R01334)
  ATP + Cellobiose <=> ADP + 6-Phospho-beta-D-glucosyl-(1,4)-D-glucose (R01441)
  ATP + Ethanolamine <=> ADP + Ethanolamine phosphate (R01468)
  sn-Glycero-3-phosphoethanolamine + H2O <=> Ethanolamine + sn-Glycerol 3-phosphate (R01470)
  ATP + N-Acylsphingosine <=> ADP + Ceramide 1-phosphate (R01495)
  CDP-ethanolamine + N-Acylsphingosine <=> CMP + Ceramide phosphoethanolamine (R01503)
  3-Phospho-D-glycerate + H2O <=> D-Glycerate + Orthophosphate (R01511)
  ATP + D-Glycerate <=> ADP + 3-Phospho-D-glycerate (R01514)
  ATP + D-Ribulose 5-phosphate <=> ADP + D-Ribulose 1,5-bisphosphate (R01523)
  ATP + 2-Dehydro-3-deoxy-D-gluconate <=> ADP + 2-Dehydro-3-deoxy-6-phospho-D-gluconate (R01541)
  ATP + Thymidine <=> ADP + dTMP (R01567)
  ADP + Thymidine <=> AMP + dTMP (R01568)
  dTMP + H2O <=> Thymidine + Orthophosphate (R01569)
  AMP + Thymidine <=> Adenosine + dTMP (R01571)
  ATP + beta-D-Glucose <=> ADP + beta-D-Glucose 6-phosphate (R01600)
  3-Phospho-D-glyceroyl phosphate + D-Glucose 1-phosphate <=> 3-Phospho-D-glycerate + alpha-D-Glucose 1,6-bisphosphate (R01660)
  dCMP + H2O <=> Deoxycytidine + Orthophosphate (R01664)
  ATP + Deoxycytidine <=> ADP + dCMP (R01666)
  ATP + D-Gluconic acid <=> ADP + 6-Phospho-D-gluconate (R01737)
  ATP + L-Homoserine <=> ADP + O-Phospho-L-homoserine (R01771)
  ATP + alpha-D-Glucose <=> ADP + alpha-D-Glucose 6-phosphate (R01786)
  alpha-D-Glucose 6-phosphate + H2O <=> alpha-D-Glucose + Orthophosphate (R01788)
  CDP-diacylglycerol + L-Serine <=> CMP + Phosphatidylserine (R01800)
  CDP-diacylglycerol + sn-Glycerol 3-phosphate <=> CMP + Phosphatidylglycerophosphate (R01801)
  N-Acetylneuraminate 9-phosphate + H2O <=> N-Acetylneuraminate + Orthophosphate (R01805)
  ATP + Sedoheptulose 7-phosphate <=> ADP + Sedoheptulose 1,7-bisphosphate (R01843)
  Sedoheptulose 1,7-bisphosphate + H2O <=> Sedoheptulose 7-phosphate + Orthophosphate (R01845)
  dGTP + H2O <=> Deoxyguanosine + Triphosphate (R01856)
  CDP-choline + N-Acylsphingosine <=> CMP + Sphingomyelin (R01891)
  ATP + L-Xylulose <=> ADP + L-Xylulose 1-phosphate (R01902)
  ATP + Pyridoxine <=> ADP + Pyridoxine phosphate (R01909)
  Pyridoxine + Orthophosphate <=> Pyridoxine phosphate + H2O (R01911)
  Sphingosine + ATP <=> Sphingosine 1-phosphate + ADP (R01926)
  CDP-choline + Sphingosine <=> CMP + Sphingosyl-phosphocholine (R01929)
  ATP + D-Glucosamine <=> ADP + D-Glucosamine 6-phosphate (R01961)
  ITP + D-Glucosamine <=> IDP + D-Glucosamine 6-phosphate (R01964)
  dATP + D-Glucosamine <=> dADP + D-Glucosamine 6-phosphate (R01965)
  ATP + Deoxyguanosine <=> ADP + dGMP (R01967)
  dGMP + H2O <=> Deoxyguanosine + Orthophosphate (R01968)
  Phosphatidylglycerol + H2O <=> 1,2-Diacyl-sn-glycerol + sn-Glycerol 3-phosphate (R02027)
  Phosphatidylglycerophosphate + H2O <=> Phosphatidylglycerol + Orthophosphate (R02029)
  Phosphatidylglycerol + CDP-diacylglycerol <=> Cardiolipin + CMP (R02030)
  Phosphatidylethanolamine + H2O <=> Ethanolamine + Phosphatidate (R02051)
  Phosphatidylethanolamine + H2O <=> 1,2-Diacyl-sn-glycerol + Ethanolamine phosphate (R02052)
  CDP-ethanolamine + 1,2-Diacyl-sn-glycerol <=> CMP + Phosphatidylethanolamine (R02057)
  ATP + D-Fructose 1-phosphate <=> ADP + beta-D-Fructose 1,6-bisphosphate (R02071)
  Diphosphate + beta-D-Fructose 6-phosphate <=> Orthophosphate + beta-D-Fructose 1,6-bisphosphate (R02073)
  dAMP + H2O <=> Deoxyadenosine + Orthophosphate (R02088)
  ATP + Deoxyadenosine <=> ADP + dAMP (R02089)
  ATP + Deoxyuridine <=> ADP + dUMP (R02099)
  dUMP + H2O <=> Deoxyuridine + Orthophosphate (R02102)
  ATP + Thiamine <=> ADP + Thiamin monophosphate (R02134)
  Thiamin monophosphate + H2O <=> Thiamine + Orthophosphate (R02135)
  ATP + Xylitol <=> ADP + Xylitol 5-phosphate (R02136)
  D-Mannitol 1-phosphate + H2O <=> Mannitol + Orthophosphate (R02167)
  Polyphosphate + D-Glucose <=> Polyphosphate + D-Glucose 6-phosphate (R02185)
  Polyphosphate + beta-D-Glucose <=> Polyphosphate + beta-D-Glucose 6-phosphate (R02187)
  Polyphosphate + alpha-D-Glucose <=> Polyphosphate + alpha-D-Glucose 6-phosphate (R02189)
  Phosphatidate + H2O <=> 1,2-Diacyl-sn-glycerol + Orthophosphate (R02239)
  ATP + 1,2-Diacyl-sn-glycerol <=> ADP + Phosphatidate (R02240)
  ATP + (R)-Mevalonate <=> ADP + (R)-5-Phosphomevalonate (R02245)
  5'-Phosphopolynucleotide + H2O <=> Polynucleotide + Orthophosphate (R02249)
  Nucleoside triphosphate + Deoxycytidine <=> NDP + dCMP (R02321)
  Nicotinamide D-ribonucleotide + H2O <=> Nicotinamide-beta-riboside + Orthophosphate (R02323)
  ATP + Nicotinamide-beta-riboside <=> ADP + Nicotinamide D-ribonucleotide (R02324)
  ATP + Erythritol <=> ADP + D-Erythritol 4-phosphate (R02430)
  ATP + Pyridoxamine <=> ADP + Pyridoxamine phosphate (R02493)
  Pyridoxamine + Orthophosphate <=> Pyridoxamine phosphate + H2O (R02494)
  Sphingomyelin + H2O <=> N-Acylsphingosine + Choline phosphate (R02541)
  Sphingomyelin + H2O <=> Choline + Ceramide 1-phosphate (R02542)
  CDP-ethanolamine + L-Serine <=> CMP + L-Serine-phosphoethanolamine (R02563)
  2-Deoxy-D-glucose 6-phosphate + H2O <=> 2-Deoxy-D-glucose + Orthophosphate (R02587)
  sn-Glycero-3-phosphocholine + H2O <=> Glycerol + Choline phosphate (R02591)
  N-Acylneuraminate 9-phosphate + H2O <=> N-Acylneuraminate + Orthophosphate (R02597)
  Protein N(pi)-phospho-L-histidine + D-Mannose <=> Protein histidine + D-Mannose 6-phosphate (R02630)
  Protein N(pi)-phospho-L-histidine + D-Glucosamine <=> Protein histidine + D-Glucosamine 6-phosphate (R02631)
  ATP + N-Acyl-D-mannosamine <=> ADP + N-Acyl-D-mannosamine 6-phosphate (R02650)
  ATP + 2-Keto-D-gluconic acid <=> ADP + 6-Phospho-2-dehydro-D-gluconate (R02658)
  2-Phospho-D-glycerate + ATP <=> 2,3-Bisphospho-D-glycerate + ADP (R02664)
  Protein N(pi)-phospho-L-histidine + Mannitol <=> Protein histidine + D-Mannitol 1-phosphate (R02704)
  ATP + N-Acetyl-D-mannosamine <=> ADP + N-Acetyl-D-mannosamine 6-phosphate (R02705)
  N-Acetyl-D-mannosamine + Orthophosphate <=> N-Acetyl-D-mannosamine 6-phosphate + H2O (R02706)
  Xanthosine 5'-phosphate + H2O <=> Xanthosine + Orthophosphate (R02719)
  beta-D-Fructose 2,6-bisphosphate + H2O <=> beta-D-Fructose 2-phosphate + Orthophosphate (R02730)
  Protein N(pi)-phospho-L-histidine + D-Glucose <=> Protein histidine + alpha-D-Glucose 6-phosphate (R02738)
  2-Deoxy-D-ribose 5-phosphate + ADP <=> Deoxyribose + ATP (R02750)
  ATP + 1-Acylglycerol <=> ADP + 1-Acyl-sn-glycerol 3-phosphate (R02757)
  ATP + 2-Acylglycerol <=> ADP + 2-Acyl-sn-glycerol 3-phosphate (R02758)
  alpha,alpha'-Trehalose 6-phosphate + H2O <=> alpha,alpha-Trehalose + Orthophosphate (R02778)
  alpha,alpha-Trehalose + Protein N(pi)-phospho-L-histidine <=> alpha,alpha'-Trehalose 6-phosphate + Protein histidine (R02780)
  L-Serine-phosphoethanolamine + H2O <=> L-Serine + Ethanolamine phosphate (R02817)
  ATP + D-Hexose <=> ADP + D-Hexose 6-phosphate (R02848)
  ITP + D-Hexose <=> IDP + D-Hexose 6-phosphate (R02849)
  dATP + D-Hexose <=> dADP + D-Hexose 6-phosphate (R02850)
  O-Phospho-D-serine + H2O <=> D-Serine + Orthophosphate (R02853)
  D-Serine + Amino acid(Arg-) <=> D-Lombricine + Ornithine (R02854)
  ATP + D-Sorbitol <=> ADP + Sorbitol 6-phosphate (R02865)
  Sorbitol 6-phosphate + H2O <=> D-Sorbitol + Orthophosphate (R02866)
  ITP + D-Sorbitol <=> IDP + Sorbitol 6-phosphate (R02867)
  dATP + D-Sorbitol <=> dADP + Sorbitol 6-phosphate (R02868)
  Nucleoside 5'-phosphate + Deoxynucleoside <=> Nucleoside + Deoxynucleoside 5'-phosphate (R02934)
  ATP + Pantetheine <=> ADP + Pantetheine 4'-phosphate (R02971)
  ATP + Sphinganine <=> ADP + Sphinganine 1-phosphate (R02976)
  ATP + Tropomyosin <=> ADP + O-Phosphotropomyosin (R02980)
  L-Histidinol phosphate + H2O <=> L-Histidinol + Orthophosphate (R03013)
  ATP + L-Rhamnulose <=> ADP + L-Rhamnulose 1-phosphate (R03014)
  ATP + Pantothenate <=> ADP + D-4'-Phosphopantothenate (R03018)
  CDP-choline + 1-Alkenyl-2-acylglycerol <=> CMP + Plasmenylcholine (R03110)
  ATP + Myosin light chain <=> ADP + Myosin light chain phosphate (R03150)
  Myosin light chain phosphate + H2O <=> Myosin light chain + Orthophosphate (R03151)
  Protein N(pi)-phospho-L-histidine + D-Fructose <=> Protein histidine + D-Fructose 1-phosphate (R03232)
  D-Tagatose 6-phosphate + ATP <=> D-Tagatose 1,6-bisphosphate + ADP (R03236)
  CTP + D-Tagatose 6-phosphate <=> CDP + D-Tagatose 1,6-bisphosphate (R03237)
  UTP + D-Tagatose 6-phosphate <=> UDP + D-Tagatose 1,6-bisphosphate (R03238)
  ITP + D-Tagatose 6-phosphate <=> IDP + D-Tagatose 1,6-bisphosphate (R03239)
  ATP + L-Fuculose <=> ADP + L-Fuculose 1-phosphate (R03241)
  [Acetyl-CoA carboxylase] phosphate + H2O <=> [Acetyl-CoA carboxylase] + Orthophosphate (R03273)
  ATP + beta-Adrenergic receptor <=> ADP + Phospho-beta-adrenergic receptor (R03274)
  ATP + Pseudouridine <=> ADP + Pseudouridine 5'-phosphate (R03315)
  sn-Glycero-3-phospho-1-inositol + H2O <=> Glycerol + Inositol 1-phosphate (R03331)
  1-Phosphatidyl-D-myo-inositol + H2O <=> Inositol 1-phosphate + 1,2-Diacyl-sn-glycerol (R03332)
  Nicotinate D-ribonucleotide + H2O <=> Nicotinate D-ribonucleoside + Orthophosphate (R03346)
  Nicotinate D-ribonucleotide + ADP <=> Nicotinate D-ribonucleoside + ATP (R03347)
  3-Deoxy-D-manno-octulosonate 8-phosphate + H2O <=> 3-Deoxy-D-manno-octulosonate + Orthophosphate (R03350)
  1-Phosphatidyl-D-myo-inositol <=> D-myo-Inositol 1,2-cyclic phosphate + 1,2-Diacyl-sn-glycerol (R03364)
  ATP + 2-Dehydro-3-deoxy-D-galactonate <=> ADP + 2-Dehydro-3-deoxy-6-phospho-D-galactonate (R03387)
  ATP + Dihydrostreptomycin 6-phosphate <=> ADP + Dihydrostreptomycin 3'alpha,6-bisphosphate (R03395)
  1-Phosphatidyl-D-myo-inositol 4,5-bisphosphate + H2O <=> D-myo-Inositol 1,4,5-trisphosphate + 1,2-Diacyl-sn-glycerol (R03435)
  ATP + [Pyruvate dehydrogenase (acetyl-transferring)] <=> ADP + [Pyruvate dehydrogenase (acetyl-transferring)] phosphate (R03449)
  [Pyruvate dehydrogenase (acetyl-transferring)] phosphate + H2O <=> [Pyruvate dehydrogenase (acetyl-transferring)] + Orthophosphate (R03450)
  2-Acetyl-1-alkyl-sn-glycero-3-phosphate + H2O <=> 1-Alkyl-2-acetyl-sn-glycerol + Orthophosphate (R03454)
  ATP + 4-Amino-5-hydroxymethyl-2-methylpyrimidine <=> ADP + 4-Amino-2-methyl-5-(phosphooxymethyl)pyrimidine (R03471)
  ATP + 6-(Hydroxymethyl)-7,8-dihydropterin <=> AMP + 6-Hydroxymethyl-7,8-dihydropterin diphosphate (R03503)
  [3-Methyl-2-oxobutanoate dehydrogenase (2-methylpropanoyl-transferring)] phosphate + H2O <=> [3-Methyl-2-oxobutanoate dehydrogenase (2-methylpropanoyl-transferring)] + Orthophosphate (R03515)
  ATP + [3-Methyl-2-oxobutanoate dehydrogenase (2-methylpropanoyl-transferring)] <=> ADP + [3-Methyl-2-oxobutanoate dehydrogenase (2-methylpropanoyl-transferring)] phosphate (R03516)
  ATP + D-Allose <=> ADP + D-Allose 6-phosphate (R03576)
  ATP + Viomycin <=> ADP + O-Phosphoviomycin (R03607)
  Diphosphate + N-D-Ribosylpurine <=> Orthophosphate + Purine mononucleotide (R03699)
  ATP + D-Hamamelose <=> ADP + D-Hamamelose 2(1)-phosphate (R03766)
  ATP + Hygromycin B <=> ADP + 7''-O-Phosphohygromycin (R03770)
  ATP + 5'-Dephospho-DNA <=> ADP + 5'-Phospho-DNA (R03840)
  ATP + beta-D-Fructose <=> ADP + beta-D-Fructose 6-phosphate (R03920)
  GDP-mannose + Phosphomannan <=> GMP + Phosphomannan mannosephosphate (R03924)
  ATP + O-Alkylglycerone <=> ADP + O-Alkylglycerone phosphate (R03944)
  [Pyruvate kinase] phosphate + H2O <=> [Pyruvate kinase] + Orthophosphate (R03993)
  Protein N(pi)-phospho-L-histidine + Maltose <=> Protein histidine + Maltose 6'-phosphate (R04111)
  ATP + 1-Alkyl-sn-glycerol <=> ADP + 1-Alkyl-sn-glycero-3-phosphate (R04126)
  2-Acyl-1-alkyl-sn-glycero-3-phosphate + H2O <=> 1-Alkyl-2-acylglycerol + Orthophosphate (R04162)
  2-Carboxy-D-arabinitol 1-phosphate + H2O <=> 2-Carboxy-D-arabinitol + Orthophosphate (R04167)
  UDP-glucose + D-Mannosylglycoprotein <=> UMP + 6-(D-Glucose-1-phospho)-D-mannosylglycoprotein (R04179)
  6-(D-Glucose-1-phospho)-D-mannosylglycoprotein + H2O <=> D-Glucose 1-phosphate + D-Mannosylglycoprotein (R04180)
  UDP-N-acetyl-alpha-D-glucosamine + Lysosomal-enzyme D-mannose <=> UMP + Lysosomal-enzyme N-acetyl-D-glucosaminyl-phospho-D-mannose (R04291)
  Diphosphate + Microsomal-membrane protein <=> Orthophosphate + O-Phospho-microsomal-membrane protein (R04312)
  S-Methyl-3-phospho-1-thio-D-glycerate + H2O <=> S-Methyl-1-thio-D-glycerate + Orthophosphate (R04317)
  CDP-choline + 1-Alkyl-2-acetyl-sn-glycerol <=> CMP + 2-Acetyl-1-alkyl-sn-glycero-3-phosphocholine (R04321)
  1-Alkyl-sn-glycero-3-phosphoethanolamine + H2O <=> 1-Alkyl-sn-glycero-3-phosphate + Ethanolamine (R04362)
  ATP + N-((R)-Pantothenoyl)-L-cysteine <=> ADP + (R)-4'-Phosphopantothenoyl-L-cysteine (R04391)
  Protein N(pi)-phospho-L-histidine + Lactose <=> Protein histidine + Lactose 6'-phosphate (R04393)
  Protein N(pi)-phospho-L-histidine + Salicin <=> Protein histidine + Salicin 6-phosphate (R04394)
  ATP + [Isocitrate dehydrogenase (NADP+)] <=> ADP + [Isocitrate dehydrogenase (NADP+)] phosphate (R04401)
  ATP + Low-density lipoprotein L-serine <=> ADP + Low-density lipoprotein O-phospho-L-serine (R04403)
  ATP + 5-(2-Hydroxyethyl)-4-methylthiazole <=> ADP + 4-Methyl-5-(2-phosphooxyethyl)thiazole (R04448)
  Variant-surface-glycoprotein 1,2-dimyristyl-sn-phosphatidylinositol <=> Soluble variant-surface-glycoprotein + 1,2-Dimyristyl-sn-glycerol (R04459)
  1-(5-Phosphoribosyl)imidazole-4-acetate + H2O <=> (1-Ribosylimidazole)-4-acetate + Orthophosphate (R04479)
  Phosphatidylglycerol + Membrane-derived-oligosaccharide D-glucose <=> 1,2-Diacyl-sn-glycerol + Membrane-derived-oligosaccharide 6-(glycerophospho)-D-glucose (R04511)
  [Hydroxymethylglutaryl-CoA reductase (NADPH)] phosphate + H2O <=> [Hydroxymethylglutaryl-CoA reductase (NADPH)] + Orthophosphate (R04542)
  ATP + [Hydroxymethylglutaryl-CoA reductase (NADPH)] <=> ADP + [Hydroxymethylglutaryl-CoA reductase (NADPH)] phosphate (R04555)
  N1-(5-Phospho-alpha-D-ribosyl)-5,6-dimethylbenzimidazole + H2O <=> alpha-Ribazole + Orthophosphate (R04594)
  7,8-Dihydroneopterin 3'-triphosphate + 3 H2O <=> 7,8-Dihydroneopterin + 3 Orthophosphate (R04620)
  7,8-Dihydroneopterin + Orthophosphate <=> Dihydroneopterin phosphate + H2O (R04621)
  ATP + beta-D-Fructose 6-phosphate <=> ADP + beta-D-Fructose 1,6-bisphosphate (R04779)
  beta-D-Fructose 1,6-bisphosphate + H2O <=> beta-D-Fructose 6-phosphate + Orthophosphate (R04780)
  CMP-2-aminoethylphosphonate + 1,2-Diacyl-sn-glycerol <=> CMP + Diacylglyceryl-2-aminoethylphosphonate (R04920)
  CMP-2-aminoethylphosphonate + N-Acylsphingosine <=> Ceramide 2-aminoethylphosphonate + CMP (R04921)
  CMP-N-trimethyl-2-aminoethylphosphonate + 1,2-Diacyl-sn-glycerol <=> CMP + Diacylglyceryl-N-trimethyl-2-aminoethylphosphonate (R04922)
  Phosphatidylglycerol + Diglucosyldiacylglycerol <=> 1,2-Diacyl-sn-glycerol + Glycerophosphoglycoglycerolipid (R05081)
  O-Phospho-4-hydroxy-L-threonine + H2O <=> 4-Hydroxy-L-threonine + Orthophosphate (R05086)
  Protein N(pi)-phospho-L-histidine + Arbutin <=> Protein histidine + Arbutin 6-phosphate (R05132)
  Protein N(pi)-phospho-L-histidine + N-Acetyl-D-glucosamine <=> Protein histidine + N-Acetyl-D-glucosamine 6-phosphate (R05199)
  Nucleoside + Deoxynucleoside 5'-phosphate <=> Deoxynucleoside + Nucleoside 3'-phosphate (R05304)
  Galactitol + Protein N(pi)-phospho-L-histidine <=> Galactitol 1-phosphate + Protein histidine (R05570)
  ATP + di-trans,poly-cis-Undecaprenol <=> ADP + di-trans,poly-cis-Undecaprenyl phosphate (R05626)
  D-glycero-beta-D-manno-Heptose 1,7-bisphosphate + H2O <=> D-glycero-beta-D-manno-Heptose 1-phosphate + Orthophosphate (R05647)
  2-Deoxy-5-keto-D-gluconic acid + ATP <=> 2-Deoxy-5-keto-D-gluconic acid 6-phosphate + ADP (R05661)
  N-Acetyl-O-demethylpuromycin-5'-phosphate <=> N-Acetyl-O-demethylpuromycin (R05675)
  2-(alpha-D-Mannosyl)-3-phosphoglycerate + H2O <=> 2-O-(alpha-D-Mannosyl)-D-glycerate + Orthophosphate (R05790)
  2-(alpha-D-Glucosyl)-sn-glycerol 3-phosphate + H2O <=> 2-O-(alpha-D-Glucopyranosyl)glycerol + Orthophosphate (R05791)
  CDP-diacylglycerol + Choline <=> CMP + Phosphatidylcholine (R05794)
  ADP + D-Glucose <=> AMP + D-Glucose 6-phosphate (R05804)
  ADP + D-Fructose 6-phosphate <=> AMP + D-Fructose 1,6-bisphosphate (R05805)
  ATP + Deoxynucleoside <=> ADP + Deoxynucleoside 5'-phosphate (R05806)
  Protein N(pi)-phospho-L-histidine + D-Sorbitol <=> Protein histidine + Sorbitol 6-phosphate (R05820)
  Phosphatidylethanolamine + G00140 <=> 1,2-Diacyl-sn-glycerol + G00141 (R05923)
  Phosphatidylethanolamine + G00141 <=> 1,2-Diacyl-sn-glycerol + G00151 (R05924)
  CDP-ethanolamine + 1-Alkyl-2-acylglycerol <=> CMP + 1-Alkyl-2-acylglycerophosphoethanolamine (R06364)
  Sphinganine 1-phosphate + H2O <=> Sphinganine + Orthophosphate (R06520)
  Sphingosine 1-phosphate + H2O <=> Sphingosine + Orthophosphate (R06521)
  Ceramide 1-phosphate + H2O <=> N-Acylsphingosine + Orthophosphate (R06522)
  ATP + Kanosamine <=> ADP + Kanosamine 6-phosphate (R06588)
  alpha-D-Ribose 1-phosphate <=> D-Ribose 1,5-bisphosphate (R06837)
  Ethanolamine phosphate + H2O <=> Ethanolamine + Orthophosphate (R06870)
  Choline phosphate + H2O <=> Choline + Orthophosphate (R06871)
  3-Dehydro-L-gulonate + ATP <=> 3-Dehydro-L-gulonate 6-phosphate + ADP (R07127)
  5-Amino-6-(5'-phospho-D-ribitylamino)uracil + H2O <=> 5-Amino-6-(1-D-ribitylamino)uracil + Orthophosphate (R07280)
  5'-Ribonucleotide + H2O <=> Ribonucleoside + Orthophosphate (R07297)
  sn-Glycerol 1-phosphate + H2O <=> Glycerol + Orthophosphate (R07298)
  Nucleotide + Deoxynucleoside <=> Nucleoside + Deoxynucleoside 5'-phosphate (R07341)
  Phosphatidylethanolamine + L-Serine <=> Phosphatidylserine + Ethanolamine (R07376)
  Phosphatidylcholine + L-Serine <=> Phosphatidylserine + Choline (R07377)
